Polyphenol-associated signaling pathways involved in bone defect treatment
Engineering polyphenol-based osteogenic system for bone and cartilage repair: Transplantation, tissue engineering, and organoid. Qiuting Wang, et al. J Adv Res. 2026 Apr;82(NA). PMC13000943, F1

Polyphenol-associated signaling pathways involved in bone defect treatment. (a) Schematic illustration of the mechanism by which tea polyphenol-functionalized micro-/nano-hydroxyapatite bioceramics promote osteogenic activity via activation of the MAPK/ERK signaling pathway. (b) Diagram depicting the inhibition of osteoclastogenesis by urolithin A through suppression of the NF-κB signaling pathway. (c) Mechanistic representation of Fe-quercetin nanoparticle-loaded hydrogels for periodontitis treatment via modulation of the Nrf2/NF-κB signaling axis. (d) Illustration of osteogenesis promotion on the surface of TA-encapsulated titanium implants. (a) Reproduced from Ref. [63] with permission of John Wiley and Sons, © 2024; (b) Reproduced from Ref. [70] with permission of Elsevier, © 2021; (c) Reproduced from Ref. [72] with permission of Springer Nature, © 2025; (d) Reproduced from Ref. [84] with permission of American Chemical Society, © 2025

Automatic matches of the figure's words to Homo sapiens gene names (unchecked): CREB3L3, CX3CL1, IGFBP1, FGF21, BMP2, ITGB1, TRAF6, NLRP3, SOD1, CAT, VWF, APC, CTNNB1
